EC 1.1.1.26: glyoxylate reductase (BRENDA) (part 2 of 2)
Reaction: glycolate + NAD+ = glyoxylate + NADH + H+

pH optimum:
- 6-6.8; Pseudomonas fluorescens [Hullin 1975]
- 6.3-6.6; Nicotiana tabacum [Zelitch 1955b]
- 6.4; Nicotiana tabacum [Zelitch 1955a]
- 6.5; Thermococcus litoralis [Ohshima 2001]
- 7 (assay at, E141N/Q313E mutant formate dehydrogenase); Paracoccus sp. [Shinoda 2007]
- 7 (with substrate phenylpyruvate); Rhizobium etli [Fauvart 2007]
- 7.5 (assay at); Saccharolobus solfataricus [Nunn 2010]
- 7.6 (substrate glyoxylate); Homo sapiens [Giafi 1998]
- 7.8 (recombinant His6-tagged enzyme); Arabidopsis thaliana [Hoover 2007]
- 7.9 (Tes/K+, substrate glyoxylate); Cyanophora paradoxa [Betsche 1992]
- 8.2 (Tris/HCl, substrate glyoxylate); Cyanophora paradoxa [Betsche 1992]

pH range:
- 4-12; Arabidopsis thaliana [Hoover 2007]
- 5.1-7.8 (pH 5.1: about 60% of activity maximum, pH 7.8: about 50% of activity maximum); Nicotiana tabacum [Zelitch 1955b]
- 5.5-9.5; Rhizobium etli [Fauvart 2007]
- 5.8-7.4 (the optimal pH for hydroxypyruvate reduction is more acidic than that for glyoxylate reduction); Spinacia oleracea, Pisum sativum [Givan 1992]
- 6.5-11; Cyanophora paradoxa [Betsche 1992]

Temperature optimum:
- 22 °C (recombinant His6-tagged enzyme); Arabidopsis thaliana [Hoover 2007]
- 25 °C (assay at); Spinacia oleracea [Zelitch 1953]
- 30 °C (assay at, E141N/Q313E mutant formate dehydrogenase); Paracoccus sp. [Shinoda 2007]
- 37 °C (assay at); Rhizobium etli [Fauvart 2007]
- 50 °C (assay at); Thermococcus litoralis [Ohshima 2001]
- 70 °C (assay at); Saccharolobus solfataricus [Nunn 2010]
- 90 °C; Thermococcus litoralis [Ohshima 2001]

Temperature range:
- 5-57.5 °C; Arabidopsis thaliana [Hoover 2007]

Thermal stability:
- 90 °C (10 min, stable up to); Thermococcus litoralis [Ohshima 2001]

Storage:
- -80°C, partially purified recombinant His6-tagged enzyme in an ammonium sulfate pellet, 6 months, stable; Arabidopsis thaliana [Hoover 2007]
- 4°C, crystalline suspension in ammonium sulfate solution, 3.2 mol/l, stable for several months; Spinacia oleracea [Bergmeyer 1974]

Cloning:
- cloned and expressed in Escherichia coli; Thermococcus litoralis [Ohshima 2001]
- exclusive localization in the cytosol of transgenic Arabidopsis plants co-expressing GFP-GLYR1 and and Cherry-PTS1, a fusion protein consisting of the Cherry fluorescent protein linked to the PTS1 of the peroxisomal enzyme hydroxypyruvate reductase. Expression of N-terminal GFP-tagged or Myc-tagged GLYR1 in tobacco BY-2 cell cytosol. GFP- or Myc-tagged GLYR1 is competent, at least partially, for import into peroxisomes, since replacement of the C-terminal glutamate in GLYR1 with leucine, which yields a canonical PTS1 (i.e., a C-terminal small-basic-hydrophobic tripeptide motif), results in the modified fusion protein (GFPGLYR1-E to L and Myc-GLYR1-E to L) being dual localized to the cytosol and peroxisomes in BY-2 cells; Arabidopsis thaliana [Ching 2012]
- expression in Epicurean coli BL21 (DE3) as fusion protein from a His-tag plasmid; Homo sapiens [Rumsby 1999]
- expression in Escherichia coli; Saccharolobus solfataricus [Nunn 2010]
- expression of His6-tagged enzyme in Escherichia coli srain BL21; Arabidopsis thaliana [Hoover 2007]
- gene gxrA, DNA and amino acid sequence determination and analysis, phylogenetic analysis, expression of His-tagged enzyme in Escherichia coli strain BL21; Rhizobium etli [Fauvart 2007]

Purification:
- partial; Spinacia oleracea [Zelitch 1953]
- recombinant His-tagged enzyme from Escherichia coli strain BL21 by nickel affinity chromatography and gel filtration; Rhizobium etli [Fauvart 2007]
- recombinant His6-tagged enzyme from Escherichia coli strain BL21 by PEG precipitation, nickel affinity and anion exchange chromatography; Arabidopsis thaliana [Hoover 2007]

Application:
- diagnostics (enzyme glyoxylate reductase/hydroxypyruvate reductase is a prognostic marker for hepatocellular carcinoma patients after curative resection. Patients with negative GRHPR both in tumor tissues and nontumoral tissues have a significantly shorter survival time than those with positive GRHPR. Multivariate analysis establishes that GRHPR is detected in nontumoral tissues as an independent prognostic factor for patients with hepatocellular carcinoma, overview); Homo sapiens [Pan 2013]
- medicine (identification of point mutations and minor deletions resulting in primary hyperoxaluria type 2); Homo sapiens [Cregeen 2003]

Names used:
- GHPR; Rhizobium etli [Fauvart 2007]
- glycerate dehydrogenase; Arabidopsis thaliana [Hoover 2013]
- glyoxylate reductase isoform 1; Arabidopsis thaliana [Ching 2012]
- glyoxylate reductase/hydroxypyruvate reductase; Homo sapiens [Pan 2013, Zong 2016]
- glyoxylate/hydroxypyruvate reductase; Rhizobium etli [Fauvart 2007]
- GLYR1; Arabidopsis thaliana [Allan 2009, Ching 2012]
- GLYR2; Arabidopsis thaliana [Allan 2009]
- GRHPR; Homo sapiens [Pan 2013, Zong 2016]
- GxrA (a 3-phosphoglycerate dehydrogenase exhibiting glyoxylate/hydroxypyruvate reductase activity); Rhizobium etli [Fauvart 2007]
- HPR1; Arabidopsis thaliana [Hoover 2013]
- NADH-dependent glyoxylate reductase; Thermococcus litoralis [Ohshima 2001]
- SSO3187; Saccharolobus solfataricus [Nunn 2010]
- succinic semialdehyde/glyoxylate reductase; Arabidopsis thaliana [Allan 2009]

References:
[Hullin 1975] Hullin, R.P. Glyoxylate reductase, two forms from Pseudomonas (1975), Methods Enzymol., 41B, 343-348.
[Zelitch 1955a] Zelitch, I. Glycolic acid oxidase and glyoxylic acid reductase (1955), Methods Enzymol., 1, 528-535.
[Zelitch 1955b] Zelitch, I. The isolation and action of crystalline glyoxylic acid reductase from tobacco leaves (1955), J. Biol. Chem., 216, 553-575.
[Bergmeyer 1974] Bergmeyer, H.U.; Gra¯l, M.; Walter, H.E. Glyoxylate reductase (1974), Methods Enzym. Anal. , 3rd Ed. (Bergmeyer, H. U. , ed. ), 2, 126-328.
[Zelitch 1953] Zelitch, I. Oxidation and reduction of glycolic and glyoxylic acids in plants II. glyoxylic acid reductase (1953), J. Biol. Chem., 201, 719-726.
[Giafi 1998] Giafi, C.F.; Rumsby, G. Kinetic analysis and tissue distribution of human D-glycerate dehydrogenase/glyoxylate reductase and its relevance to the diagnosis of primary hyperoxaluria type 2 (1998), Ann. Clin. Biochem., 35, 104-109.
[Rumsby 1999] Rumsby, G.; Cregeen, D.P. Identification and expression of a cDNA for human hydroxypyruvate/glyoxylate reductase (1999), Biochim. Biophys. Acta, 1446, 383-388.
[Givan 1992] Givan, C.V.; Kleczkowski, L.A. The enzymic reduction of glyoxylate and hydroxypyruvate in leaves of higher plants (1992), Plant Physiol., 100, 552-556.
[Betsche 1992] Betsche, T.; Schaller, D.; Melkonian, M. Identification and characteriaztion of glycolate oxidase and related enzymes from the endocyanotic alga Cyanophora paradoxa and from pea leaves (1992), Plant Physiol., 98, 887-893.
[Cregeen 2003] Cregeen, D.P.; Williams, E.L.; Hulton, S.; Rumsby, G. Molecular analysis of the glyoxylate reductase (GRHPR) gene and description of mutations underlying primary hyperoxaluria type 2 (2003), Hum. Mutat., 22, 497.
[Shinoda 2007] Shinoda, T.; Arai, K.; Taguchi, H. A highly specific glyoxylate reductase derived from a formate dehydrogenase (2007), Biochem. Biophys. Res. Commun., 355, 782-787.
[Fauvart 2007] Fauvart, M.; Braeken, K.; Daniels, R.; Vos, K.; Ndayizeye, M.; Noben, J.; Robben, J.; Vanderleyden, J.; Michiels, J. Identification of a novel glyoxylate reductase supports phylogeny-based enzymatic substrate specificity prediction (2007), Biochim. Biophys. Acta, 1774, 1092-1098.
[Hoover 2007] Hoover, G.J.; Van Cauwenberghe, O.R.; Breitkreuz, K.E.; Clark, S.M.; Merrill, A.R.; Shelp, B.J. Characteristics of an Arabidopsis glyoxylate reductase: general biochemical properties and substrate specificity for the recombinant protein, and developmental expression and implications for glyoxylate and succinic semialdehyde metabolism in planta (2007), Can. J. Bot., 85, 883-895.
[Allan 2009] Allan, W.L.; Clark, S.M.; Hoover, G.J.; Shelp, B.J. Role of plant glyoxylate reductases during stress: a hypothesis (2009), Biochem. J., 423, 15-22.
[Nunn 2010] Nunn, C.E.; Johnsen, U.; Schoenheit, P.; Fuhrer, T.; Sauer, U.; Hough, D.W.; Danson, M.J. Metabolism of pentose sugars in the hyperthermophilic archaea Sulfolobus solfataricus and Sulfolobus acidocaldarius (2010), J. Biol. Chem., 285, 33701-33709.
[Ching 2012] Ching, S.L.; Gidda, S.K.; Rochon, A.; van Cauwenberghe, O.R.; Shelp, B.J.; Mullen, R.T. Glyoxylate reductase isoform 1 is localized in the cytosol and not peroxisomes in plant cells (2012), J. Integr. Plant Biol., 54, 152-168.
[Ohshima 2001] Ohshima, T.; Nunoura-Kominato, N.; Kudome, T.; Sakuraba, H. A novel hyperthermophilic archaeal glyoxylate reductase from Thermococcus litoralis. Characterization, gene cloning, nucleotide sequence and expression in Escherichia coli (2001), Eur. J. Biochem., 268, 4740-4747.
[Hoover 2013] Hoover, G.J.; Jorgensen, R.; Rochon, A.; Bajwa, V.S.; Merrill, A.R.; Shelp, B.J. Identification of catalytically important amino acid residues for enzymatic reduction of glyoxylate in plants (2013), Biochim. Biophys. Acta, 1834, 2663-2671.
[Pan 2013] Pan, Y.; Ni, R.; Deng, Q.; Huang, X.; Zhang, Y.; Lu, C.; Li, F.; Huang, D.; He, S.; Chen, B. Glyoxylate reductase/hydroxypyruvate reductase: a novel prognostic marker for hepatocellular carcinoma patients after curative resection (2013), Pathobiology, 80, 155-162.
[Zong 2016] Zong, C.; Nie, X.; Zhang, D.; Ji, Q.; Qin, Y.; Wang, L.; Jiang, D.; Gong, C.; Liu, Y.; Zhou, G. Up regulation of glyoxylate reductase/hydroxypyruvate reductase (GRHPR) is associated with intestinal epithelial cells apoptosis in TNBS-induced experimental colitis (2016), Pathol. Res. Pract., 212, 365-371.